alkane biosynthesis I

Organisms with evidence: Synechococcus elongatus PCC 7942 = FACHB-805, Nostoc punctiforme PCC 73102
Source: MetaCyc

Reactions in order:
1. a long-chain fatty acid + a soluble [acyl-carrier protein] + ATP => a long-chain fatty acyl-[acyl-carrier protein] + AMP + diphosphate (EC 6.2.1.20; ACYLACPSYNTH-RXN)
   enzyme: long-chain fatty acyl-[acyl-carrier protein] ligase [Synechococcus elongatus], encoded by Synpcc7942_0918 (Q31PS1)
2. a long-chain fatty acyl-[acyl-carrier protein] + NAD(P)H + H+ => a long-chain fatty aldehyde + a soluble [acyl-carrier protein] + NAD(P)+ (EC 1.2.1.80; RXN-11706)
   enzyme: long-chain acyl-[acyl-carrier-protein] reductase [Synechococcus elongatus], encoded by SYNPCC7942_1594 (Synpcc7942_1594)
3. a long-chain fatty aldehyde + oxygen + 2 NADPH + H+ => a long-chain alkane + formate + H2O + 2 NADP+ (EC 4.1.99.5; RXN-13262)
   enzyme: long-chain aldehyde decarbonylase [Synechococcus elongatus], encoded by SYNPCC7942_1593 (Synpcc7942_1593)
   enzyme: long-chain aldehyde decarbonylase [Nostoc punctiforme], encoded by Npun_R1711

Genes (4): Synpcc7942_0918, SYNPCC7942_1594, SYNPCC7942_1593, Npun_R1711

Identifier: PWY-7032
Pathway class: Alkane Biosynthesis
Expected taxonomic range: Cyanobacteriota
